Organism: Bos taurus
Type: enzyme
General function: Involved in sugar binding
Specific function: Promotes cell adhesion to laminin and fibronectin.

## Associated metabolites
Sucrose

Protein: C-type lectin domain family 3 member A (gene CLEC3A, UniProt Q28008, BMDBP02048)